Mtss1: innate immunity interactions
Curated in InnateDB. Organism: Mus musculus.

- Egr2 interacts with Mtss1 (physical association; Mtss1 dna). chromatin immunoprecipitation assay, CD4-positive helper T cell, lymphoid tissue, PMID 23548837